# SNARE complex (Vti1b, Stx7, Stx8, Vamp8)
Organism: Rattus norvegicus
Source: CORUM 5.0

Subunits:
1. Stx7
2. Stx8
3. Vamp8
4. Vti1b